Transport, Inner Membrane in Shigella flexneri 5 str. 8401 (part 2 of 2)
Subsystem of iSFV_1184, a genome-scale metabolic model of Shigella flexneri 5 str. 8401. It holds 296 reactions and 183 genes.

- ATP [cytosol] + H2O [cytosol] + Maltohexaose [periplasm] → ADP [cytosol] + H+ [cytosol] + Maltohexaose [cytosol] + Phosphate [cytosol]. Maltohexaose transport via ABC system (periplasm), encoded by malE [SFV_4180] and malF [SFV_4181] and malG [SFV_4182] and malK [SFV_4179]. MetaNetX MNXR101353.
- ATP [cytosol] + H2O [cytosol] + Maltopentaose [periplasm] → ADP [cytosol] + H+ [cytosol] + Maltopentaose [cytosol] + Phosphate [cytosol]. Maltopentaose transport via ABC system (periplasm), encoded by malE [SFV_4180] and malF [SFV_4181] and malG [SFV_4182] and malK [SFV_4179]. MetaNetX MNXR101355.
- H+ [periplasm] + Lipoate [periplasm] → H+ [cytosol] + Lipoate [cytosol]. Lipoate transport via proton symport (periplasm), no gene assigned. MetaNetX MNXR101091.
- ATP [cytosol] + H2O [cytosol] + Maltotriose [periplasm] → ADP [cytosol] + H+ [cytosol] + Maltotriose [cytosol] + Phosphate [cytosol]. Maltotriose transport via ABC system (periplasm) (EC 3.6.3), encoded by malE [SFV_4180] and malF [SFV_4181] and malG [SFV_4182] and malK [SFV_4179]. MetaNetX MNXR101358.
- ATP [cytosol] + H2O [cytosol] + Maltotetraose [periplasm] → ADP [cytosol] + H+ [cytosol] + Maltotetraose [cytosol] + Phosphate [cytosol]. Maltotetraose transport via ABC system (periplasm) (EC 3.6.3), encoded by malE [SFV_4180] and malF [SFV_4181] and malG [SFV_4182] and malK [SFV_4179]. MetaNetX MNXR101360.
- ATP [cytosol] + H2O [cytosol] + Maltose [periplasm] → ADP [cytosol] + H+ [cytosol] + Maltose [cytosol] + Phosphate [cytosol]. Maltose transport via ABC system (periplasm) (EC 3.6.3.19), encoded by malE [SFV_4180] and malF [SFV_4181] and malG [SFV_4182] and malK [SFV_4179]. Rhea 22134, 22135; MetaNetX MNXR101362.
- Maltose [periplasm] + Phosphoenolpyruvate [cytosol] → Maltose 6'-phosphate [cytosol] + Pyruvate [cytosol]. Maltose transport via PEP:Pyr PTS (periplasm), encoded by crr [SFV_2469] and malX [SFV_1638] and ptsH [SFV_2467] and ptsI [SFV_2468]. MetaNetX MNXR101363.
- D-Mannose 6-phosphate [periplasm] + 2 Phosphate [cytosol] → D-Mannose 6-phosphate [cytosol] + 2 Phosphate [periplasm]. Mannose-6-phosphate transport via phosphate antiport (periplasm), encoded by uhpT [SFV_3843]. MetaNetX MNXR101384.
- 2(alpha-D-Mannosyl)-D-glycerate [periplasm] + Phosphoenolpyruvate [cytosol] → 2(alpha-D-Mannosyl-6-phosphate)-D-glycerate [cytosol] + Pyruvate [cytosol]. 2-O-alpha-mannosyl-D-glycerate transport via PEP:Pyr PTS (periplasm), encoded by mngA and ptsH [SFV_2467] and ptsI [SFV_2468]. MetaNetX MNXR101394.
- D-Mannose [periplasm] + Phosphoenolpyruvate [cytosol] → D-Mannose 6-phosphate [cytosol] + Pyruvate [cytosol]. D-mannose transport via PEP:Pyr PTS (periplasm), encoded by manX [SFV_1412] and manY [SFV_1411] and manZ [SFV_1410] and ptsH [SFV_2467] and ptsI [SFV_2468]. MetaNetX MNXR101401.
- Methanol [periplasm] ⇌ Methanol [cytosol]. Methanol reversible transport via diffusion (periplasm), spontaneous (no gene). Rhea 34873, 34872; MetaNetX MNXR101464.
- ATP [cytosol] + H2O [cytosol] + D-Methionine [periplasm] → ADP [cytosol] + H+ [cytosol] + D-Methionine [cytosol] + Phosphate [cytosol]. D-methionine transport via ABC system (periplasm), encoded by yaeE [SFV_0182] and abc [SFV_0183] and yaeC [SFV_0181]. Rhea 29770, 29767; MetaNetX MNXR101472.
- ATP [cytosol] + H2O [cytosol] + L-Methionine Sulfoxide [periplasm] → ADP [cytosol] + H+ [cytosol] + L-Methionine Sulfoxide [cytosol] + Phosphate [cytosol]. L-methionine S-oxide transport via ABC system (periplasm), no gene assigned. MetaNetX MNXR101482.
- D-Mannitol [periplasm] + Phosphoenolpyruvate [cytosol] → D-Mannitol 1-phosphate [cytosol] + Pyruvate [cytosol]. Mannitol transport via PEP:Pyr PTS (periplasm), encoded by mtlA [SFV_3938] and ptsH [SFV_2467] and ptsI [SFV_2468]. MetaNetX MNXR101677.
- H+ [periplasm] + Manganese [periplasm] → H+ [cytosol] + Manganese [cytosol]. Manganese (Mn+2) transport in via proton symport (periplasm), encoded by SFV_2449. Rhea 29007, 29010; MetaNetX MNXR101681.
- ATP [cytosol] + H2O [cytosol] + L-methionine-R-sulfoxide [periplasm] → ADP [cytosol] + H+ [cytosol] + L-methionine-R-sulfoxide [cytosol] + Phosphate [cytosol]. L-methionine R-oxide transport via ABC system (periplasm), no gene assigned. MetaNetX MNXR138592.
- Guanosine [periplasm] + H+ [periplasm] → Guanosine [cytosol] + H+ [cytosol]. Guanosine transport in via proton symport (periplasm), encoded by nupG [SFV_3023]. MetaNetX MNXR100434.
- ATP [cytosol] + H2O [cytosol] + L-Methionine [periplasm] → ADP [cytosol] + H+ [cytosol] + L-Methionine [cytosol] + Phosphate [cytosol]. L-methionine transport via ABC system (periplasm), encoded by yaeE [SFV_0182] and abc [SFV_0183] and yaeC [SFV_0181]. Rhea 29780, 29779; MetaNetX MNXR101489.
- ATP [cytosol] + H2O [cytosol] + Methanesulfonate [periplasm] → ADP [cytosol] + H+ [cytosol] + Methanesulfonate [cytosol] + Phosphate [cytosol]. Methanesulfonate transport via ABC system (periplasm), encoded by ycbO [SFV_0940] and ycbE [SFV_0935] and ssuC. MetaNetX MNXR101741.
- Nicotinate [periplasm] → Nicotinate [cytosol]. Nicotinic acid uptake (periplasm), no gene assigned. MetaNetX MNXR101808.
- NMN [periplasm] → NMN [cytosol]. NMN permease (periplasm), encoded by pnuC [SFV_0589]. Rhea 28485, 28483; MetaNetX MNXR101972.
- H2O [cytosol] + NMN [periplasm] → H+ [cytosol] + Nicotinamide [cytosol] + Alpha-D-Ribose 5-phosphate [cytosol]. NMN transport via NMN glycohydrolase (periplasm) (EC 3.2.2.14), no gene assigned. MetaNetX MNXR101974.
- ATP [cytosol] + H2O [cytosol] + Phosphatidylethanolamine (didodecanoyl, n-C12:0) [cytosol] → ADP [cytosol] + H+ [cytosol] + Phosphatidylethanolamine (didodecanoyl, n-C12:0) [periplasm] + Phosphate [cytosol]. Phosphatidylethanolamine transport via ABC system (n-C12:0, periplasm), encoded by msbA [SFV_0915]. MetaNetX MNXR102441.
- ATP [cytosol] + H2O [cytosol] + Phosphatidylethanolamine (ditetradecanoyl, n-C14:0) [cytosol] → ADP [cytosol] + H+ [cytosol] + Phosphatidylethanolamine (ditetradecanoyl, n-C14:0) [periplasm] + Phosphate [cytosol]. Phosphatidylethanolamine transport via ABC system (n-C14:0, periplasm), encoded by msbA [SFV_0915]. MetaNetX MNXR102442.
- ATP [cytosol] + H2O [cytosol] + Phosphatidylethanolamine (ditetradec-7-enoyl, n-C14:1) [cytosol] → ADP [cytosol] + H+ [cytosol] + Phosphatidylethanolamine (ditetradec-7-enoyl, n-C14:1) [periplasm] + Phosphate [cytosol]. Phosphatidylethanolamine transport via ABC system (n-C14:1, periplasm), encoded by msbA [SFV_0915]. MetaNetX MNXR102443.
- ATP [cytosol] + H2O [cytosol] + Phosphatidylethanolamine (dihexadecanoyl, n-C16:0) [cytosol] → ADP [cytosol] + H+ [cytosol] + Phosphatidylethanolamine (dihexadecanoyl, n-C16:0) [periplasm] + Phosphate [cytosol]. Phosphatidylethanolamine transport via ABC system (n-C16:0, periplasm), encoded by msbA [SFV_0915]. MetaNetX MNXR102444.
- ATP [cytosol] + H2O [cytosol] + Phosphatidylethanolamine (dihexadec-9enoyl, n-C16:1) [cytosol] → ADP [cytosol] + H+ [cytosol] + Phosphatidylethanolamine (dihexadec-9enoyl, n-C16:1) [periplasm] + Phosphate [cytosol]. Phosphatidylethanolamine transport via ABC system (n-C16:1, periplasm), encoded by msbA [SFV_0915]. MetaNetX MNXR102445.
- 2 H+ [periplasm] + Orotate [periplasm] → 2 H+ [cytosol] + Orotate [cytosol]. Orotate transport via proton symport (2 H) (periplasm), encoded by dctA [SFV_3560]. Rhea 29349, 29348; MetaNetX MNXR102229.
- ATP [cytosol] + H2O [cytosol] + Phosphatidylethanolamine (dioctadecanoyl, n-C18:0) [cytosol] → ADP [cytosol] + H+ [cytosol] + Phosphatidylethanolamine (dioctadecanoyl, n-C18:0) [periplasm] + Phosphate [cytosol]. Phosphatidylethanolamine transport via ABC system (n-C18:0, periplasm), encoded by msbA [SFV_0915]. MetaNetX MNXR102450.
- ATP [cytosol] + H2O [cytosol] + Phosphatidylethanolamine (dioctadec-11-enoyl, n-C18:1) [cytosol] → ADP [cytosol] + H+ [cytosol] + Phosphatidylethanolamine (dioctadec-11-enoyl, n-C18:1) [periplasm] + Phosphate [cytosol]. Phosphatidylethanolamine transport via ABC system (n-C18:1, periplasm), encoded by msbA [SFV_0915]. MetaNetX MNXR102459.
- ATP [cytosol] + H2O [cytosol] + 1,2-didodecanoyl-sn-glycerol 3-phosphate [cytosol] → ADP [cytosol] + H+ [cytosol] + 1,2-didodecanoyl-sn-glycerol 3-phosphate [periplasm] + Phosphate [cytosol]. Phosphatidate transport via ABC system (n-C12:0, periplasm), encoded by msbA [SFV_0915]. MetaNetX MNXR102304.
- ATP [cytosol] + H2O [cytosol] + 1,2-ditetradecanoyl-sn-glycerol 3-phosphate [cytosol] → ADP [cytosol] + H+ [cytosol] + 1,2-ditetradecanoyl-sn-glycerol 3-phosphate [periplasm] + Phosphate [cytosol]. Phosphatidate transport via ABC system (n-C14:0, periplasm), encoded by msbA [SFV_0915]. MetaNetX MNXR102305.
- ATP [cytosol] + H2O [cytosol] + 1,2-ditetradec-7-enoyl-sn-glycerol 3-phosphate [cytosol] → ADP [cytosol] + H+ [cytosol] + 1,2-ditetradec-7-enoyl-sn-glycerol 3-phosphate [periplasm] + Phosphate [cytosol]. Phosphatidate transport via ABC system (n-C14:1, periplasm), encoded by msbA [SFV_0915]. MetaNetX MNXR102306.
- ATP [cytosol] + H2O [cytosol] + 1,2-dihexadecanoyl-sn-glycerol 3-phosphate [cytosol] → ADP [cytosol] + H+ [cytosol] + 1,2-dihexadecanoyl-sn-glycerol 3-phosphate [periplasm] + Phosphate [cytosol]. Phosphatidate transport via ABC system (n-C16:0, periplasm), encoded by msbA [SFV_0915]. MetaNetX MNXR102307.
- ATP [cytosol] + H2O [cytosol] + 1,2-dihexadec-9-enoyl-sn-glycerol 3-phosphate [cytosol] → ADP [cytosol] + H+ [cytosol] + 1,2-dihexadec-9-enoyl-sn-glycerol 3-phosphate [periplasm] + Phosphate [cytosol]. Phosphatidate transport via ABC system (n-C16:1, periplasm), encoded by msbA [SFV_0915]. MetaNetX MNXR102308.
- ATP [cytosol] + H2O [cytosol] + 1,2-dioctadecanoyl-sn-glycerol 3-phosphate [cytosol] → ADP [cytosol] + H+ [cytosol] + 1,2-dioctadecanoyl-sn-glycerol 3-phosphate [periplasm] + Phosphate [cytosol]. Phosphatidate transport via ABC system (n-C18:0, periplasm), encoded by msbA [SFV_0915]. MetaNetX MNXR102309.
- ATP [cytosol] + H2O [cytosol] + 1,2-dioctadec-11-enoyl-sn-glycerol 3-phosphate [cytosol] → ADP [cytosol] + H+ [cytosol] + 1,2-dioctadec-11-enoyl-sn-glycerol 3-phosphate [periplasm] + Phosphate [cytosol]. Phosphatidate transport via ABC system (n-C18:1, periplasm), encoded by msbA [SFV_0915]. MetaNetX MNXR102310.
- ATP [cytosol] + H2O [cytosol] + Phosphatidylglycerol (didodecanoyl, n-C12:0) [cytosol] → ADP [cytosol] + H+ [cytosol] + Phosphatidylglycerol (didodecanoyl, n-C12:0) [periplasm] + Phosphate [cytosol]. Phosphatidylglycerol transport via ABC system (n-C12:0, periplasm), encoded by msbA [SFV_0915]. MetaNetX MNXR102516.
- ATP [cytosol] + H2O [cytosol] + Phosphatidylglycerol (ditetradecanoyl, n-C14:0) [cytosol] → ADP [cytosol] + H+ [cytosol] + Phosphatidylglycerol (ditetradecanoyl, n-C14:0) [periplasm] + Phosphate [cytosol]. Phosphatidylglycerol transport via ABC system (n-C14:0, periplasm), encoded by msbA [SFV_0915]. MetaNetX MNXR102517.
- H+ [periplasm] + Phenylacetaldehyde [periplasm] ⇌ H+ [cytosol] + Phenylacetaldehyde [cytosol]. Phenylacetaldehyde reversible transport via proton symport (periplasm), no gene assigned. MetaNetX MNXR102313.
- ATP [cytosol] + H2O [cytosol] + Phosphatidylglycerol (ditetradec-7-enoyl, n-C14:1) [cytosol] → ADP [cytosol] + H+ [cytosol] + Phosphatidylglycerol (ditetradec-7-enoyl, n-C14:1) [periplasm] + Phosphate [cytosol]. Phosphatidylglycerol transport via ABC system (n-C14:1, periplasm), encoded by msbA [SFV_0915]. MetaNetX MNXR102518.
- ATP [cytosol] + H2O [cytosol] + Phosphatidylglycerol (dihexadecanoyl, n-C16:0) [cytosol] → ADP [cytosol] + H+ [cytosol] + Phosphatidylglycerol (dihexadecanoyl, n-C16:0) [periplasm] + Phosphate [cytosol]. Phosphatidylglycerol transport via ABC system (n-C16:0, periplasm), encoded by msbA [SFV_0915]. MetaNetX MNXR102519.
- ATP [cytosol] + H2O [cytosol] + Phosphatidylglycerol (dihexadec-9-enoyl, n-C16:1) [cytosol] → ADP [cytosol] + H+ [cytosol] + Phosphatidylglycerol (dihexadec-9-enoyl, n-C16:1) [periplasm] + Phosphate [cytosol]. Phosphatidylglycerol transport via ABC system (n-C16:1, periplasm), encoded by msbA [SFV_0915]. MetaNetX MNXR102520.
- ATP [cytosol] + H2O [cytosol] + Phosphatidylglycerol (dioctadecanoyl, n-C18:0) [cytosol] → ADP [cytosol] + H+ [cytosol] + Phosphatidylglycerol (dioctadecanoyl, n-C18:0) [periplasm] + Phosphate [cytosol]. Phosphatidylglycerol transport via ABC system (n-C18:0, periplasm), encoded by msbA [SFV_0915]. MetaNetX MNXR102521.
- ATP [cytosol] + H2O [cytosol] + Phosphatidylglycerol (dioctadec-11-enoyl, n-C18:1) [cytosol] → ADP [cytosol] + H+ [cytosol] + Phosphatidylglycerol (dioctadec-11-enoyl, n-C18:1) [periplasm] + Phosphate [cytosol]. Phosphatidylglycerol transport via ABC system (n-C18:1, periplasm), encoded by msbA [SFV_0915]. MetaNetX MNXR102524.
- Guanine [periplasm] + H+ [periplasm] → Guanine [cytosol] + H+ [cytosol]. Guanine transport in via proton symport (periplasm), encoded by yicE [SFV_3875]. MetaNetX MNXR100466.
- Guanine [periplasm] ⇌ Guanine [cytosol]. Guanine transport via diffusion (periplasm), no gene assigned. MetaNetX MNXR100465.
- ATP [cytosol] + H2O [cytosol] + Phosphatidylglycerophosphate (didodecanoyl, n-C12:0) [cytosol] → ADP [cytosol] + H+ [cytosol] + Phosphatidylglycerophosphate (didodecanoyl, n-C12:0) [periplasm] + Phosphate [cytosol]. Phosphatidylglycerophosphate transport via ABC system (n-C12:0, periplasm), encoded by msbA [SFV_0915]. MetaNetX MNXR102550.
- ATP [cytosol] + H2O [cytosol] + Phosphatidylglycerophosphate (ditetradecanoyl, n-C14:0) [cytosol] → ADP [cytosol] + H+ [cytosol] + Phosphatidylglycerophosphate (ditetradecanoyl, n-C14:0) [periplasm] + Phosphate [cytosol]. Phosphatidylglycerophosphate transport via ABC system (n-C14:0, periplasm), encoded by msbA [SFV_0915]. MetaNetX MNXR102551.
- ATP [cytosol] + H2O [cytosol] + Phosphatidylglycerophosphate (ditetradec-7-enoyl, n-C14:1) [cytosol] → ADP [cytosol] + H+ [cytosol] + Phosphatidylglycerophosphate (ditetradec-7-enoyl, n-C14:1) [periplasm] + Phosphate [cytosol]. Phosphatidylglycerophosphate transport via ABC system (n-C14:1, periplasm), encoded by msbA [SFV_0915]. MetaNetX MNXR102552.
- ATP [cytosol] + H2O [cytosol] + Phosphatidylglycerophosphate (dihexadecanoyl, n-C16:0) [cytosol] → ADP [cytosol] + H+ [cytosol] + Phosphatidylglycerophosphate (dihexadecanoyl, n-C16:0) [periplasm] + Phosphate [cytosol]. Phosphatidylglycerophosphate transport via ABC system (n-C16:0, periplasm), encoded by msbA [SFV_0915]. MetaNetX MNXR102553.
- ATP [cytosol] + H2O [cytosol] + Phosphatidylglycerophosphate (dihexadec-9-enoyl, n-C16:1) [cytosol] → ADP [cytosol] + H+ [cytosol] + Phosphatidylglycerophosphate (dihexadec-9-enoyl, n-C16:1) [periplasm] + Phosphate [cytosol]. Phosphatidylglycerophosphate transport via ABC system (n-C16:1, periplasm), encoded by msbA [SFV_0915]. MetaNetX MNXR102554.
- ATP [cytosol] + H2O [cytosol] + Phosphatidylglycerophosphate (dioctadecanoyl, n-C18:0) [cytosol] → ADP [cytosol] + H+ [cytosol] + Phosphatidylglycerophosphate (dioctadecanoyl, n-C18:0) [periplasm] + Phosphate [cytosol]. Phosphatidylglycerophosphate transport via ABC system (n-C18:0, periplasm), encoded by msbA [SFV_0915]. MetaNetX MNXR102555.
- ATP [cytosol] + H2O [cytosol] + Phosphatidylglycerophosphate (dioctadec-11-enoyl, n-C18:1) [cytosol] → ADP [cytosol] + H+ [cytosol] + Phosphatidylglycerophosphate (dioctadec-11-enoyl, n-C18:1) [periplasm] + Phosphate [cytosol]. Phosphatidylglycerophosphate transport via ABC system (n-C18:1, periplasm), encoded by msbA [SFV_0915]. MetaNetX MNXR102558.
- H+ [periplasm] + L-Phenylalanine [periplasm] ⇌ H+ [cytosol] + L-Phenylalanine [cytosol]. L-phenylalanine reversible transport via proton symport (periplasm), encoded by yddG [SFV_1748] or aroP [SFV_0103] or pheP [SFV_0516]. Rhea 28926, 28923; MetaNetX MNXR102635.
- ATP [cytosol] + H2O [cytosol] + Protoheme [cytosol] → ADP [cytosol] + H+ [cytosol] + Protoheme [periplasm] + Phosphate [cytosol]. Protoheme transport via ABC system (periplasm) (EC 3.6.3.41), encoded by ccmA [SFV_2277] and ccmB [SFV_2276] and ccmC [SFV_2275] and ccmD [SFV_2274] and ccmE [SFV_2273]. Rhea 19261, 19262; MetaNetX MNXR102624.
- Propanal [cytosol] ⇌ Propanal [periplasm]. Propanal transport via channel (periplasm), no gene assigned. MetaNetX MNXR103071.
- H2O [periplasm] ⇌ H2O [cytosol]. H2O transport via diffusion (periplasm), encoded by aqpZ [SFV_0863] (can also be spontaneous). Rhea 29668, 29669; MetaNetX MNXR98641.
- H+ [periplasm] + Phenylpropanoate [periplasm] ⇌ H+ [cytosol] + Phenylpropanoate [cytosol]. 3-phenylpropionate transport via proton symport, reversible (periplasm), encoded by hcaT [SFV_2584]. MetaNetX MNXR103135.
- Hydrogen sulfide [cytosol] → Hydrogen sulfide [periplasm]. H2s transport (periplasm), spontaneous (no gene). MetaNetX MNXR100494.
- Sodium [periplasm] + (R)-Pantothenate [periplasm] → Sodium [cytosol] + (R)-Pantothenate [cytosol]. Pantothenate sodium symporter (periplasm), encoded by panF [SFV_3283]. Rhea 29927, 29930; MetaNetX MNXR103054.
- ATP [cytosol] + H2O [cytosol] + L-Proline [periplasm] → ADP [cytosol] + H+ [cytosol] + Phosphate [cytosol] + L-Proline [cytosol]. L-proline transport via ABC system (periplasm), encoded by proV [SFV_2826] and proW [SFV_2825] and proX [SFV_2824]. Rhea 29816, 29817; MetaNetX MNXR103210.
- H+ [periplasm] + L-Proline [periplasm] ⇌ H+ [cytosol] + L-Proline [cytosol]. L-proline reversible transport via proton symport (periplasm), encoded by proP [SFV_4119]. Rhea 28963, 28964; MetaNetX MNXR103211.
- H+ [periplasm] + Psicoselysine [periplasm] → H+ [cytosol] + Psicoselysine [cytosol]. Psicoselysine transport via proton symport (periplasm), encoded by frlA. MetaNetX MNXR103227.
- ATP [cytosol] + H2O [cytosol] + Putrescine [periplasm] → ADP [cytosol] + H+ [cytosol] + Phosphate [cytosol] + Putrescine [cytosol]. Putrescine transport via ABC system (periplasm) (EC 3.6.3.31), encoded by potA [SFV_1144] and potB [SFV_1143] and potC [SFV_1142] and potD [SFV_1141]. Rhea 29998, 29996; MetaNetX MNXR103338.
- Ornithine [cytosol] + Putrescine [periplasm] ⇌ Ornithine [periplasm] + Putrescine [cytosol]. Putrescine/ornithine antiporter (periplasm), encoded by potE [SFV_0642]. Rhea 28828, 28830; MetaNetX MNXR103336.
- L-Arginine [periplasm] + Ornithine [cytosol] ⇌ L-Arginine [cytosol] + Ornithine [periplasm]. Arginine/ornithine antiporter (periplasm), encoded by SFV_1620. Rhea 34994, 34993; MetaNetX MNXR95946.
- Agmatine [cytosol] + L-Arginine [periplasm] ⇌ Agmatine [periplasm] + L-Arginine [cytosol]. Arginine/agmatine antiport (periplasm), encoded by yjdE [SFV_4115]. Rhea 29654, 29653; MetaNetX MNXR95938.
- L-Arginine [cytosol] + H+ [periplasm] → L-Arginine [periplasm] + H+ [cytosol]. L-arginine transport out via proton antiport (cytoplasm to periplasm), encoded by yggA [SFV_2969]. MetaNetX MNXR95954.
- L-Arginine [periplasm] + ATP [cytosol] + H2O [cytosol] → ADP [cytosol] + L-Arginine [cytosol] + H+ [cytosol] + Phosphate [cytosol]. L-arginine transport via ABC system (periplasm) (EC 3.6.3.21), encoded by (argT [SFV_2377] and hisM [SFV_2374] and hisP [SFV_2373] and hisQ [SFV_2375]) or (artI [SFV_0848] and artJ [SFV_0845] and artM [SFV_0846] and artP [SFV_0849] and artQ [SFV_0847]). Rhea 29880, 29882; MetaNetX MNXR95952.
- ATP [cytosol] + H2O [cytosol] + Ornithine [periplasm] → ADP [cytosol] + H+ [cytosol] + Ornithine [cytosol] + Phosphate [cytosol]. Ornithine transport via ABC system (periplasm) (EC 3.6.3.21), encoded by argT [SFV_2377] and hisM [SFV_2374] and hisP [SFV_2373] and hisQ [SFV_2375]. Rhea 29883, 29885; MetaNetX MNXR102222.
- H+ [periplasm] + Putrescine [periplasm] → H+ [cytosol] + Putrescine [cytosol]. Putrescine transport in via proton symport, encoded by ycjJ [SFV_1310] or potE [SFV_0642]. Rhea 28891, 28892; MetaNetX MNXR103340.
- Pyridoxamine [periplasm] → Pyridoxamine [cytosol]. Pyridoxamine import, no gene assigned. Rhea 28468, 28467; MetaNetX MNXR103358.
- Pyridoxine [periplasm] → Pyridoxine [cytosol]. Pyridoxine import, no gene assigned. Rhea 28472, 28470; MetaNetX MNXR103364.
- Pyridoxal [periplasm] → Pyridoxal [cytosol]. Pyridoxal import, no gene assigned. Rhea 28462, 28465; MetaNetX MNXR103370.
- H+ [periplasm] + L-Serine [periplasm] ⇌ H+ [cytosol] + L-Serine [cytosol]. L-serine reversible transport via proton symport (periplasm), encoded by sdaC [SFV_2875] or tdcC [SFV_3157]. Rhea 28888, 28887; MetaNetX MNXR104352.
- Sodium [periplasm] + L-Serine [periplasm] → Sodium [cytosol] + L-Serine [cytosol]. L-serine via sodium symport (periplasm), encoded by ygjU [SFV_3130]. Rhea 29576, 29577; MetaNetX MNXR104346.
- Quinate [periplasm] ⇌ Quinate [cytosol]. Quinate transport (periplasm), no gene assigned. Rhea 35197, 35195; MetaNetX MNXR103397.
- H+ [periplasm] + Shikimate [periplasm] → H+ [cytosol] + Shikimate [cytosol]. Shikimate transport in via proton symport (periplasm), encoded by shiA [SFV_3869]. Rhea 28973, 28972; MetaNetX MNXR104393.
- 3 H+ [periplasm] + D-tartrate [periplasm] → 3 H+ [cytosol] + D-tartrate [cytosol]. D-tartrate transport via proton symport (3 H) (periplasm), encoded by dcuB [SFV_4107]. MetaNetX MNXR104725.
- ATP [cytosol] + H2O [cytosol] + Taurine [periplasm] → ADP [cytosol] + H+ [cytosol] + Phosphate [cytosol] + Taurine [cytosol]. Taurine transport via ABC system (periplasm) (EC 3.6.3.36), encoded by tauA [SFV_0329] and tauB [SFV_0330] and tauC [SFV_0331]. Rhea 14614, 14615; MetaNetX MNXR104732.
- Phosphoenolpyruvate [cytosol] + Sucrose [periplasm] → Pyruvate [cytosol] + Sucrose 6-phosphate [cytosol]. Sucrose transport via PEP:Pyr  (periplasm), encoded by crr [SFV_2469] and SFV_2482 and ptsH [SFV_2467] and ptsI [SFV_2468]. MetaNetX MNXR104643.
- ATP [cytosol] + H2O [cytosol] + Sulfoacetate [periplasm] → ADP [cytosol] + H+ [cytosol] + Phosphate [cytosol] + Sulfoacetate [cytosol]. Sulfoacetate transport via ABC system (periplasm), encoded by ycbO [SFV_0940] and ycbE [SFV_0935] and ssuC. MetaNetX MNXR104645.
- Protein disulfide isomerase II (oxidized) [periplasm] + Fused thiol:disulfide interchange protein (reduced) [cytosol] → Protein disulfide isomerase II (reduced) [periplasm] + Fused thiol:disulfide interchange protein (oxidized) [cytosol]. Thiol:disulfide reductase (DsbC), encoded by dsbC [SFV_2941] and dsbD [SFV_4292]. MetaNetX MNXR104764.
- Fused thiol:disulfide interchange protein (reduced) [cytosol] + Periplasmic disulfide isomerase/thiol-disulphide oxidase (oxidized) [periplasm] → Fused thiol:disulfide interchange protein (oxidized) [cytosol] + Periplasmic disulfide isomerase/thiol-disulphide oxidase (reduced) [periplasm]. Thiol:disulfide reductase (DsbG), encoded by dsbD [SFV_4292] and dsbG [SFV_0558]. MetaNetX MNXR104765.
- H+ [periplasm] + Thymidine [periplasm] → H+ [cytosol] + Thymidine [cytosol]. Thymidine transport in via proton symport (periplasm), encoded by nupC [SFV_2450] or nupG [SFV_3023]. Rhea 29957, 29958; MetaNetX MNXR104818.
- ATP [cytosol] + H2O [cytosol] + Thiamin [periplasm] → ADP [cytosol] + H+ [cytosol] + Phosphate [cytosol] + Thiamin [cytosol]. Thiamine transport via ABC system (periplasm), encoded by tbpA [SFV_0060] and yabK [SFV_0059] and yabJ [SFV_0058]. MetaNetX MNXR138862.
- Phosphoenolpyruvate [cytosol] + Trehalose [periplasm] → Pyruvate [cytosol] + Alpha,alpha'-Trehalose 6-phosphate [cytosol]. Trehalose transport via PEP:Pyr PTS (periplasm) (EC 2.7.1.69), encoded by crr [SFV_2469] and ptsH [SFV_2467] and ptsI [SFV_2468] and treB. MetaNetX MNXR104931.
- H+ [periplasm] + L-Tryptophan [periplasm] ⇌ H+ [cytosol] + L-Tryptophan [cytosol]. L-tryptophan reversible transport via proton symport (periplasm), encoded by mtr [SFV_3191] or tnaB [SFV_3804] or yddG [SFV_1748] or aroP [SFV_0103]. Rhea 28882, 28881; MetaNetX MNXR104950.
- H+ [periplasm] + Thymine [cytosol] → H+ [cytosol] + Thymine [periplasm]. Thymine transport out via proton antiport (periplasm), no gene assigned. MetaNetX MNXR104854.
- H+ [periplasm] + L-Tyrosine [periplasm] ⇌ H+ [cytosol] + L-Tyrosine [cytosol]. L-tyrosine reversible transport via proton symport (periplasm), encoded by yddG [SFV_1748] or tyrP [SFV_1951] or aroP [SFV_0103] or pheP [SFV_0516]. Rhea 28876, 28875; MetaNetX MNXR105003.
- H+ [periplasm] + Uracil [periplasm] → H+ [cytosol] + Uracil [cytosol]. Uracil transport in via proton symport (periplasm), encoded by uraA [SFV_2542]. Rhea 29242, 29239; MetaNetX MNXR105148.
- H+ [periplasm] + Uracil [periplasm] ⇌ H+ [cytosol] + Uracil [cytosol]. Uracil transport in via proton symport (periplasm), encoded by ycdG [SFV_1018]. Rhea 29242, 29239; MetaNetX MNXR105148.
- Urea [periplasm] ⇌ Urea [cytosol]. Urea transport via facilitate diffusion (periplasm), encoded by glpF [SFV_3998]. Rhea 32802, 32799; MetaNetX MNXR105156.
- H+ [periplasm] + Uridine [periplasm] → H+ [cytosol] + Uridine [cytosol]. Uridine transport in via proton symport (periplasm), encoded by nupC [SFV_2450] or nupG [SFV_3023]. Rhea 29953, 29954; MetaNetX MNXR105166.
- ATP [cytosol] + H2O [cytosol] + L-Valine [periplasm] → ADP [cytosol] + H+ [cytosol] + Phosphate [cytosol] + L-Valine [cytosol]. L-valine transport via ABC system (periplasm), encoded by livF [SFV_3457] and livG [SFV_3458] and livH [SFV_3460] and livJ [SFV_3463] and livM [SFV_3459]. Rhea 29805, 29803; MetaNetX MNXR105187.
- H+ [periplasm] + L-Valine [periplasm] ⇌ H+ [cytosol] + L-Valine [cytosol]. L-valine reversible transport via proton symport (periplasm), encoded by brnQ [SFV_0366] or (ygaH [SFV_2821] and SFV_2822). MetaNetX MNXR105188.
- H+ [periplasm] + Xanthine [periplasm] → H+ [cytosol] + Xanthine [cytosol]. Xanthine transport in via proton symport (periplasm), encoded by yicE [SFV_3875]. Rhea 29663, 29665; MetaNetX MNXR105227.
- Xanthine [periplasm] ⇌ Xanthine [cytosol]. Xanthine reversible transport (periplasm), no gene assigned. MetaNetX MNXR105226.
- H+ [periplasm] + L-Xylulose [periplasm] → H+ [cytosol] + L-Xylulose [cytosol]. L-xylulose transport in via proton symport (periplasm), encoded by yiaM [SFV_3962] and yiaN [SFV_3961] and yiaO [SFV_3960]. MetaNetX MNXR138930.
- H+ [periplasm] + Hexanoate (n-C6:0) [periplasm] ⇌ H+ [cytosol] + Hexanoate (n-C6:0) [cytosol]. Hexanoate transport via proton symport, reversible (periplasm), no gene assigned. MetaNetX MNXR100622.
- 1-deoxy-D-xylulose [periplasm] + H+ [periplasm] → 1-deoxy-D-xylulose [cytosol] + H+ [cytosol]. 1-deoxy-d-xyluose transport, no gene assigned. MetaNetX MNXR97834.
- 4-Hydroxy-L-threonine [periplasm] + H+ [periplasm] ⇌ 4-Hydroxy-L-threonine [cytosol] + H+ [cytosol]. 4-hydroxy-L-threonine transport, encoded by tdcC [SFV_3157]. MetaNetX MNXR95026.
- ATP [cytosol] + L-Cysteine [periplasm] + H2O [cytosol] → ADP [cytosol] + L-Cysteine [cytosol] + H+ [cytosol] + Phosphate [cytosol]. L-cysteine uptake via ABC system (periplasm) (EC 3.6.3.21), no gene assigned. Rhea 32798, 32796; MetaNetX MNXR97025.
- L-Cysteine [cytosol] → L-Cysteine [periplasm]. L-cysteine export via facilitated transport, encoded by yfiK [SFV_2641] or ydeD [SFV_1593]. Rhea 29655, 29656; MetaNetX MNXR97029.
- ATP [cytosol] + L-Cysteine [cytosol] + H2O [cytosol] → ADP [cytosol] + L-Cysteine [periplasm] + H+ [cytosol] + Phosphate [cytosol]. L-cysteine export via ABC system (cytoplasm to periplasm) (EC 3.6.3.21), encoded by cydC [SFV_0877] and cydD [SFV_0878]. Rhea 32796, 32797; MetaNetX MNXR97026.
- L-Arabinose [periplasm] + ATP [cytosol] + H2O [cytosol] → ADP [cytosol] + L-Arabinose [cytosol] + H+ [cytosol] + Phosphate [cytosol]. L-arabinose transport via ABC system (periplasm) (EC 3.6.3.17), encoded by araF [SFV_1944] and araG [SFV_1943] and araH [SFV_1942]. MetaNetX MNXR95935.
- L-Arabinose [periplasm] + H+ [periplasm] ⇌ L-Arabinose [cytosol] + H+ [cytosol]. L-arabinose transport via proton symport (periplasm), encoded by araE [SFV_2919]. MetaNetX MNXR95936.
- L-Arabinose [cytosol] + H+ [periplasm] → L-Arabinose [periplasm] + H+ [cytosol]. L-arabinose transport via proton antiport (periplasm), encoded by ydeA [SFV_1588]. MetaNetX MNXR95937.
- Citrate [cytosol] + H+ [periplasm] → Citrate [periplasm] + H+ [cytosol]. Citrate transport out via proton antiport (periplasm), no gene assigned. MetaNetX MNXR96747.
- Citrate [periplasm] + Succinate [cytosol] → Citrate [cytosol] + Succinate [periplasm]. Citrate transport via succinate antiport (periplasm), encoded by ybdS [SFV_0565]. Rhea 28837, 28836; MetaNetX MNXR96752.
- 2 H+ [periplasm] + Succinate [periplasm] → 2 H+ [cytosol] + Succinate [cytosol]. Succinate transport via proton symport (2 H) (periplasm), encoded by dctA [SFV_3560]. Rhea 29305, 29306; MetaNetX MNXR104620.
- L-Aspartate [periplasm] + Succinate [cytosol] → L-Aspartate [cytosol] + Succinate [periplasm]. Succinate:aspartate antiporter (periplasm), encoded by dcuA [SFV_4294] or dcuB [SFV_4107] or dcuC [SFV_0704]. Rhea 29343, 29345; MetaNetX MNXR104611. Closed in the default model.
- 3 H+ [periplasm] + Succinate [periplasm] → 3 H+ [cytosol] + Succinate [cytosol]. Succintate transport via proton symport (3 H) (periplasm), encoded by dcuB [SFV_4107] or dcuA [SFV_4294]. MetaNetX MNXR104621.
- H+ [periplasm] + Succinate [cytosol] → H+ [cytosol] + Succinate [periplasm]. Succinate transport out via proton antiport (periplasm), no gene assigned. MetaNetX MNXR104623.
- Succinate [cytosol] + L-tartrate [periplasm] ⇌ Succinate [periplasm] + L-tartrate [cytosol]. Tartrate/succinate antiporter (periplasm), encoded by ygjE [SFV_3103]. Rhea 29259, 29260; MetaNetX MNXR104723.
- Fumarate [periplasm] + Succinate [cytosol] → Fumarate [cytosol] + Succinate [periplasm]. Succinate:fumarate antiporter (periplasm), encoded by dcuB [SFV_4107] or dcuC [SFV_0704] or dcuA [SFV_4294]. Rhea 29326, 29324; MetaNetX MNXR104633. Closed in the default model.
- L-Malate [periplasm] + Succinate [cytosol] → L-Malate [cytosol] + Succinate [periplasm]. Succinate:malate antiporter (periplasm), encoded by dcuA [SFV_4294] or dcuB [SFV_4107] or dcuC [SFV_0704]. Rhea 29329, 29327; MetaNetX MNXR97456. Closed in the default model.
- H+ [periplasm] + L-Malate [cytosol] → H+ [cytosol] + L-Malate [periplasm]. L-malate transport out via proton antiport (periplasm), no gene assigned. MetaNetX MNXR101373.
- 2 H+ [periplasm] + L-Malate [periplasm] → 2 H+ [cytosol] + L-Malate [cytosol]. Malate transport via proton symport (2 H) (periplasm), encoded by dctA [SFV_3560]. Rhea 29341, 29340; MetaNetX MNXR101370.
- 3 H+ [periplasm] + L-Malate [periplasm] → 3 H+ [cytosol] + L-Malate [cytosol]. Malate transport via proton symport (3 H) (periplasm), encoded by dcuB [SFV_4107] or dcuA [SFV_4294]. MetaNetX MNXR101371.
- Succinate [cytosol] + D-tartrate [periplasm] → Succinate [periplasm] + D-tartrate [cytosol]. Succinate:D-tartrate antiporter (periplasm), encoded by dcuB [SFV_4107]. Rhea 34763, 34764; MetaNetX MNXR104642. Closed in the default model.
- ATP [cytosol] + D-Carnitine [periplasm] + H2O [cytosol] → ADP [cytosol] + D-Carnitine [cytosol] + H+ [cytosol] + Phosphate [cytosol]. D-carnitine transport via ABC system (periplasm), encoded by proV [SFV_2826] and proW [SFV_2825] and proX [SFV_2824]. MetaNetX MNXR96902.
- D-Carnitine [periplasm] + H+ [periplasm] ⇌ D-Carnitine [cytosol] + H+ [cytosol]. D-carnitine outward transport (H+ antiport), encoded by proP [SFV_4119]. MetaNetX MNXR96903.
- D-Carnitine [cytosol] + L-Carnitine [periplasm] → D-Carnitine [periplasm] + L-Carnitine [cytosol]. L-carnitine/D-carnitine antiporter (periplasm), encoded by caiT [SFV_0034]. MetaNetX MNXR96909.
- 1,5-Diaminopentane [cytosol] + H+ [periplasm] + L-Lysine [periplasm] → 1,5-Diaminopentane [periplasm] + H+ [cytosol] + L-Lysine [cytosol]. Lysine/Cadaverine antiporter (periplasm), encoded by cadB [SFV_4287]. MetaNetX MNXR96445.
- H+ [periplasm] + L-Lysine [cytosol] → H+ [cytosol] + L-Lysine [periplasm]. L-lysine transport out via proton antiport (cytoplasm to periplasm), encoded by yggA [SFV_2969]. MetaNetX MNXR101267.
- ATP [cytosol] + H2O [cytosol] + L-Lysine [periplasm] → ADP [cytosol] + H+ [cytosol] + L-Lysine [cytosol] + Phosphate [cytosol]. L-lysine transport via ABC system (periplasm) (EC 3.6.3.21), encoded by argT [SFV_2377] and hisM [SFV_2374] and hisP [SFV_2373] and hisQ [SFV_2375]. Rhea 29887, 29888; MetaNetX MNXR101265.
- H+ [periplasm] + L-Lysine [periplasm] → H+ [cytosol] + L-Lysine [cytosol]. L-lysine transport in via proton symport (periplasm), encoded by lysP [SFV_2231]. Rhea 28913, 28914; MetaNetX MNXR101266.
- Formate [periplasm] + H+ [periplasm] → Formate [cytosol] + H+ [cytosol]. Formate transport via proton symport (uptake only, periplasm), encoded by focA [SFV_0904]. MetaNetX MNXR99621.
- Formate [cytosol] → Formate [periplasm]. Formate transport via diffusion (cytoplasm to periplasm), encoded by focA [SFV_0904]. Rhea 29681, 29680; MetaNetX MNXR99620.
- H+ [periplasm] + Melibiose [periplasm] → H+ [cytosol] + Melibiose [cytosol]. Melibiose transport in via symport (periplasm), encoded by melB [SFV_4110]. MetaNetX MNXR138587.
- H+ [periplasm] + Melibiose [cytosol] → H+ [cytosol] + Melibiose [periplasm]. Melibiose transport in via antiport (periplasm), encoded by ydeA [SFV_1588]. MetaNetX MNXR138588.
- ATP [cytosol] + Reduced glutathione [cytosol] + H2O [cytosol] → ADP [cytosol] + Reduced glutathione [periplasm] + H+ [cytosol] + Phosphate [cytosol]. Glutathione export via ABC system (cytoplasm to periplasm), encoded by cydC [SFV_0877] and cydD [SFV_0878]. Rhea 29788, 29791; MetaNetX MNXR100447.
- ATP [cytosol] + Reduced glutathione [periplasm] + H2O [cytosol] → ADP [cytosol] + Reduced glutathione [cytosol] + H+ [cytosol] + Phosphate [cytosol]. Reduced glutathione via ABC system (periplasm), encoded by SFV_0812 and SFV_0813 and SFV_0814 and gsiD. Rhea 29788, 29787; MetaNetX MNXR100448.
- ATP [cytosol] + H2O [cytosol] + Spermidine [periplasm] → ADP [cytosol] + H+ [cytosol] + Phosphate [cytosol] + Spermidine [cytosol]. Spermidine transport via ABC system (periplasm) (EC 3.6.3.31), encoded by potA [SFV_1144] and potB [SFV_1143] and potC [SFV_1142] and potD [SFV_1141]. Rhea 30000, 29999; MetaNetX MNXR104494.
- H+ [periplasm] + Spermidine [cytosol] → H+ [cytosol] + Spermidine [periplasm]. Spermidine transport out via proton antiport (periplasm), encoded by SFV_1614 and SFV_1615. Rhea 28737, 28738; MetaNetX MNXR104497.
- ATP [cytosol] + H2O [cytosol] + L-Threonine [periplasm] → ADP [cytosol] + H+ [cytosol] + Phosphate [cytosol] + L-Threonine [cytosol]. L-threonine transport via ABC system (periplasm), encoded by livF [SFV_3457] and livG [SFV_3458] and livH [SFV_3460] and livJ [SFV_3463] and livM [SFV_3459]. MetaNetX MNXR104849.
- H+ [periplasm] + L-Threonine [cytosol] → H+ [cytosol] + L-Threonine [periplasm]. L-threonine efflux transport via proton antiport (periplasm), encoded by ybiF [SFV_0797] or yigJ [SFV_3675]. Rhea 28997, 28998; MetaNetX MNXR104851.
- H+ [periplasm] + L-Threonine [periplasm] ⇌ H+ [cytosol] + L-Threonine [cytosol]. L-threonine reversible transport via proton symport (periplasm), encoded by tdcC [SFV_3157]. Rhea 28886, 28885; MetaNetX MNXR104850.
- Sodium [periplasm] + L-Threonine [periplasm] → Sodium [cytosol] + L-Threonine [cytosol]. L-threonine  via sodium symport (periplasm), encoded by ygjU [SFV_3130]. MetaNetX MNXR104842.
- D Arabinose [periplasm] + H+ [periplasm] ⇌ D Arabinose [cytosol] + H+ [cytosol]. D-arabinose transport via proton symport (periplasm), encoded by araE [SFV_2919]. MetaNetX MNXR97148.
- D Arabinose [cytosol] + H+ [periplasm] → D Arabinose [periplasm] + H+ [cytosol]. D-arabinose transport via proton antiport (periplasm), encoded by ydeA [SFV_1588]. MetaNetX MNXR97149.
- D Arabinose [periplasm] + ATP [cytosol] + H2O [cytosol] → ADP [cytosol] + D Arabinose [cytosol] + H+ [cytosol] + Phosphate [cytosol]. D-arabinose transport via ABC system (periplasm), encoded by araF [SFV_1944] and araG [SFV_1943] and araH [SFV_1942]. MetaNetX MNXR95934.